Causal activity model. Organism: Homo sapiens.

1. neuropeptide activity, enabled by NPVF [PMID 11025660]
   input: NPFFR1 [PMID 11025660]
   occurs in: extracellular region [PMID 11025660]
   part of: neuropeptide signaling pathway [PMID 11025660]
   directly positively regulates (+) step 2 (NPFFR1 neuropeptide receptor activity) [PMID 11024015]
2. neuropeptide receptor activity, enabled by NPFFR1 [PMID 11025660]
   input: GNAQ [PMID 11024015]
   occurs in: plasma membrane [PMID 11024015]
   part of: neuropeptide signaling pathway [PMID 11024015]
   directly positively regulates (+) step 3 (GNAQ G protein activity) [PMID 11024015]
3. G protein activity, enabled by GNAQ [PMID 11024015]
   occurs in: cytoplasm [GO_REF:0000033]
   part of: neuropeptide signaling pathway [PMID 11024015]

Gene products: GNAQ, NPFFR1, NPVF

Model: GPCR NPFFR1 activation by neuropeptides RFRP-1 and RFRP-3. (Human)